Lysine Metabolism in Shigella flexneri 5 str. 8401
Subsystem of iSFV_1184, a genome-scale metabolic model of Shigella flexneri 5 str. 8401. It holds 2 reactions and 2 genes.

1. Piperideine dehydrogenase (PPRDNDH), EC 1.5.1
   2 H2O + NAD+ + Piperideine => 5-Aminopentanoate + H+ + NADH  (cytosol)
   Genes: yhaE

2. Glutaryl-CoA synthetase (GLCOAS), EC 6.2.1.6
   ATP + CoA + Glutarate => ADP + Glutaryl-CoA mitochondria + Phosphate  (cytosol)
   Genes: sucD

Genes: yhaE, sucD